VPS35
Organism: Homo sapiens

Complexes listed under this subunit:
- VPS35 x5 [PDB; PDB:5f0k]
- SNX3, VPS26A, VPS35 [PDB; PDB:5f0j]
- HT_DM_Cluster508: VPS26A, VPS26B, VPS35 [Compleat; PMID 22036573]